Reaction class: C1b-C1c:*-C6a:C5a+O1a-C1c+O1a; C5a-C1c:*-*:C1b+C1c+O5a-C1c+C1c+O1a
KEGG reaction class RC00539 (atom-type changes at the reaction centre, the different atoms and the matched atoms)

Substrate-product pairs:
- D-Ribulose 5-phosphate / 6-Phospho-D-gluconate

Reactions:
- 6-Phospho-D-gluconate + NADP+ <=> D-Ribulose 5-phosphate + CO2 + NADPH + H+ (R01528)
- 6-Phospho-D-gluconate + NAD+ <=> D-Ribulose 5-phosphate + CO2 + NADH + H+ (R10221)

Pathways:
- Pentose phosphate pathway (rn00030)
- Metabolic pathways (rn01100)
- Biosynthesis of secondary metabolites (rn01110)
- Microbial metabolism in diverse environments (rn01120)
- Carbon metabolism (rn01200)

Orthologs:
- 6-phosphogluconate dehydrogenase [EC:1.1.1.44 1.1.1.343] (K00033)
